Slc17a6 (MGI:MGI:2156052)
GO-CAM causal activity model. Organism: Mus musculus.

Annotated activities:
- Slc17a6 has L-glutamate uniporter activity [PMID 11432869]
- Slc17a6 acts causally upstream of or within neurotransmitter uptake [PMID 11432869]
Other statements:
- Slc17a6 (located in presynapse) [PMID 29465786]
- Slc17a6 (located in synaptic vesicle) [PMID 11432869]